# Rock2 (Rho-associated coiled-coil containing protein kinase 2)

Organism: Rattus norvegicus
Source: PhosphoSitePlus regulatory sites

Modified sites with a known effect (2):
- T414 phosphorylation: QLPFIGFtYFRENLL | function: enzymatic activity, inhibited | note: in vitro | PMID 19099536
- Y722 phosphorylation: LADKNKIyESIEEAK | function: enzymatic activity, inhibited | note: protects against hypoxia-reoxygenation (H/R) injury in response to hydrogen sulfide | PMID 35889443

Protein type: EC 2.7.11.1; KINASE; Kinase, protein; Protein kinase, AGC; Protein kinase, Ser/Thr (non-receptor)
UniProt: Q62868
